Subunit: CTTN
Organism: Homo sapiens

Complexes listed under this subunit:
CTTN x4, ASAP1 x2 [PDB; PDB:2d1x]
WIPF1, CTTN [PDB; PDB:9ezp, PDB:9ezo, PDB:9ezn]
CTTN-FER-PTK2 complex: FER, PTK2, CTTN [CORUM; PMID 19339212]
Hip1R-cortactin complex: HIP1R, CTTN [CORUM, Compleat; PMID 17318189]
c-Abl-cortactin-nmMLCK complex: ABL1, CTTN, MYLK [CORUM; PMID 20861316]
DDEF1-CTTN-PXN complex: PXN, CTTN, ASAP1 [CORUM, Compleat; PMID 15719014]
G alpha-13-Hax-1-cortactin-Rac complex: HAX1, AKT1, CTTN, GNA13 [CORUM; PMID 15339924]